# Formate dehydrogenase, nitrate-inducible, major subunit (fdnG, PA4812); also called Anaerobic formate dehydrogenase major subunit, Formate dehydrogenase-N subunit alpha, FDH-N subunit alpha

Organism: Pseudomonas aeruginosa PAO1
Location: Periplasm
General function: Involved in formate dehydrogenase (NAD+) activity
Specific function: Formate dehydrogenase allows E.coli to use formate as major electron donor during anaerobic respiration, when nitrate is used as electron acceptor. The alpha subunit forms the active site

## Metabolites
Carbon dioxide; Formic acid; Hydrogen ion; Menaquinol 8; NAD; NADH; Ubiquinol-8; Ubiquinone-8

## Gene Ontology
Component: cell part; cytoplasm; intracellular part
Function: binding; catalytic activity; cation binding; electron carrier activity; formate dehydrogenase activity; ion binding; metal ion binding; molybdenum ion binding; oxidoreductase activity; oxidoreductase activity, acting on the aldehyde or oxo group of donors; oxidoreductase activity, acting on the aldehyde or oxo group of donors, NAD or NADP as acceptor; transition metal ion binding
Process: cellular metabolic process; cellular respiration; energy derivation by oxidation of organic compounds; generation of precursor metabolites and energy; metabolic process; oxidation reduction